Pathway figure: HIF and NFKB crosstalk in RA
Paper: The role of hypoxia in inflammatory disease (Review). JOHN BIDDLESTONE, et al. Int J Mol Med. 2015 Apr;35(4):859-869. PMC4356629, F3
Candidate Homo sapiens genes, from OCR of the figure and alias matching: CXCL11, NFKB1, CXCL6, PPBP, CXCL13, CXCL9, CXCL12, PF4, CXCL14, CXCL5, CXCL3, CXCL1, CXCL2, CXCL10, HIF1A, CXCL8, EPAS1

Caption: HIF and NF-κB crosstalk in RA. In RA, the synovial join is characterised by hypoxic and inflammatory regions (in blue and red, respectively). Hypoxia leads to the activation of HIF-1α, which is involved in several cellular processes (such as apoptosis, vasomotor control, energy metabolism and angiogenesis). Additionally, hypoxia leads to the activation of HIF-2α, which is involved in the activation of pro-inflammatory cytokines. In RA, inflammation leads to the activation of NF-κB, which activates a pro-inflammatory programme, including pro-inflammatory cytokines, chemokines, metalloproteases and metabolic proteins. While HIF-1α has been implicated in the repression of the NF-κB pathway (), HIF-2α has been shown to increase inflammation (). In RA, this crosstalk remains poorly understood. RA, rheumatoid arthritis; HIF, hypoxia-inducible factor; NF-κB, nuclear factor-κB.
